Relations of Homo sapiens EMX1 in Comparative Toxicogenomics Database, through Pathway Commons
This database curates links between chemicals and genes. Its gene-to-gene pairs are inferred by rule, often only because both genes are linked to the same chemical, so the cited papers may not show a direct effect.

EMX1 is affected by 4,4'-sulfonyldiphenol [PMID 31601247]; Arsenic [PMID 25304211]; CGP 52608 [PMID 28238834]; S-(1,2-dichlorovinyl)-L-cysteine [PMID 35811015]; acrylamide [PMID 32763439]; aflatoxin B1 [PMID 27153756]; amosite asbestos [PMID 29626692]; benzo[a]pyrene [PMID 27901495]; cisplatin [PMID 27392435]; crocidolite asbestos [PMID 29626692]; lipopolysaccharide [PMID 35811015]; paracetamol [PMID 29067470]; picoxystrobin [PMID 33512557]; rotenone [PMID 33512557]; testosterone [PMID 33359661]; triclosan [PMID 30510588]; urethane [PMID 28818685].
EMX1 is in a complex with RORA.